Curated chemical-gene interactions, Comparative Toxicogenomics Database
Organism: Ictalurus punctatus

The compound results in increased expression of protein:
- CYP1A (PMID 9266808)

Compound: beta-Naphthoflavone (MeSH D019324)
